MNXR145595: L methionine R oxide reductase trdrd

Reaction: thioredoxin disulfide + L-methionine + H2O = Thioredoxin + L methionine R oxide
Not balanced or not checked.
Compounds:
- thioredoxin disulfide (MNXM729076; chebi:18191), C6H8N2O2S2*4, charge 0, SMILES [*]N[C@@H](CSSC[C@H](N[*])C([*])=O)C([*])=O
- L-methionine (MNXM738804; chebi:57844), C5H11NO2S, charge 0, SMILES CSCC[C@H]([NH3+])C(=O)[O-]
- H2O (WATER; mnx:WATER), H2O, charge 0, SMILES [H]O[H]
- Thioredoxin (MNXM741334; keggC:C00342), C10H14N4O4S2*4, charge 0, SMILES [*]N[C@@H](CS)C(=O)N[C@@H]([*])C(=O)N[C@@H]([*])C(=O)N[C@@H](CS)C([*])=O
- L methionine R oxide (MNXM8825; biggM:metox__R)

The same reaction in each source database:
- BiGG METSR_R1 (L methionine R oxide reductase trdrd): H2O H2O + L-Methionine + Oxidized thioredoxin = Reduced thioredoxin + L methionine R oxide C5H11NO3S
